EC 2.7.11.18: myosin-light-chain kinase (BRENDA) (part 9 of 12)

Source tissue (continued):
- gizzard; Gallus gallus, Meleagris gallopavo [Walsh 1982, Yamazaki 1987, Pato 1991, Adelstein 1981, Conti 1991, Bailin 1984, Ikebe 1992, Jinsart 1991a, Nakanishi 1992, Kigoshi 1990, Stull 1986, Okagaki 1999a, Okagaki 1999b, Hayakawa 1999, Sobieszek 1997a, Edwards 1998, Sobieszek 1997b, Van Lierop 2002, Xie 2009, Hong 2013, Alcala 2016]
- gizzard (pregnant sheep myometrium, turkey and chicken gizzard enzyme are immunologically related); Ovis aries [Pato 1991]
- gizzard (rat pancreatic and turkey gizzard enzyme are immunologically related); Gallus gallus [Jinsart 1992]
- heart; Homo sapiens, Mus musculus [Grimm 2005, Taniguchi 2015, Kamikubo 2020]
- heart (cardiac-specific myosin light chain kinase); Mus musculus [Chan 2008]
- heart (left ventricle tissue, MLCK occurs in a cross-striated pattern overlapping with the distribution of alpha-actin); Homo sapiens [Dudnakova 2006]
- heart (specific cardiac/ventricular isozyme cardiac-MLCK); Danio rerio [Seguchi 2007]
- heart (specific cardiac/ventricular isozyme cardiac-MLCK encoded by gene MLCK3, expression analysis in healthy hearts and hearts from patients with heart failure); Homo sapiens [Seguchi 2007]
- heart (ventricle); Mus musculus, Homo sapiens, Rattus norvegicus [Borisov 2008]
- HEK-293 cell; Homo sapiens [Shin 2009]
- HeLa cell; Homo sapiens [Dulyaninova 2004]
- Hepa-RG cell; Homo sapiens [Burbank 2016]
- hepatocyte; Oryctolagus cuniculus [Zhu 2003]
- hippocampus; Homo sapiens [Potier 1995]
- hippocampus (cultured hippocampal neurons); Rattus norvegicus [Tokuoka 2006]
- hippocampus (hippocampal boutons); Rattus norvegicus [Li 2016]
- HT-1080 cell; Homo sapiens [Shin 2009]
- HT-1080 cell (a fibrosarcoma cell line); Homo sapiens [Niggli 2006]
- ileum; Sus scrofa [Jin 2016]
- ileum (ileal epithelial MLCK expression is mildly upregulated in inactive inflammatory bowel disease, and highly upregulated in active IBD); Homo sapiens [Blair 2006]
- intestinal epithelial cell; Homo sapiens [Watari 2017, Pai 2020]
- intestine; Homo sapiens, Sus scrofa, Mus musculus [Clayburgh 2004, Jin 2016, Chen 2014]
- intestine (epithelium, expression of MLVK is upregulated by inflammatory bowel disease); Homo sapiens [Blair 2006]
- intestine (mucosa); Mus musculus, Homo sapiens, Rattus norvegicus [Feighery 2008]
- jejunum; Homo sapiens [Clayburgh 2004]
- keratocyte (from 2 d or 4 d postfertilization (dpf) embryos, im:7148400 is the only MLCK isozyme in keratocytes); Danio rerio [Lou 2015]
- kidney; Oncorhynchus mykiss [Sanders 1999]
- kidney (expression analysis of MLCK in healthy and streptozotocin-induced diabetic rats, expression in glomerulus, renal tubule and glomerular arteriolar, glomerulus expression is increased in diabetic rats, overview); Rattus norvegicus [Zhu 2006]
- kidney (not rat); Gallus gallus, Bos taurus, Oryctolagus cuniculus [Gallagher 1991a]
- kidney (smMLCK expresses in almost every tissue, including kidney); Rattus norvegicus [Takashima 2009]
- Kupffer cell (myofibroblast-like stellate cell line, previously called Ito cells, lipocytes, or fat-storing cells); Rattus norvegicus [Yanase 2003]
- leukocyte; Homo sapiens [Christie 2008]
- leukocyte (polymorphonuclear and alveolar); Oryctolagus cuniculus [Yang 1981]
- liver (distribution analysis); Oryctolagus cuniculus [Zhu 2003]
- liver (not rat); Gallus gallus, Bos taurus, Oryctolagus cuniculus [Gallagher 1991a]
- liver (smMLCK expresses in almost every tissue, including liver); Rattus norvegicus [Takashima 2009]
- LNCaP cell (LNCaP cells express both long (non-muscle) and short (smooth muscle) isoforms of MLCK); Homo sapiens [Leveille 2009]
- lung; Homo sapiens, Rattus norvegicus, Mus musculus [Christie 2008, Fajmut 2008, Wang 2016]
- lung (smMLCK expresses in almost every tissue, including lung); Rattus norvegicus [Takashima 2009]
- Mat-Ly-Lu cell (a prostate cancer cell line); Rattus norvegicus [Gu 2006]
- MCF-7 cell; Homo sapiens [Zhou 2008]
- MDA-MB-231 cell; Homo sapiens [Leveille 2009]
- Mm5MT cell (a mammary adenocarcinoma cell line); Mus musculus [Gu 2006]
- muscle; Gallus gallus, Oryctolagus cuniculus [Olson 1990, Gallagher 1991a]
- muscle (expression of obscurin-MLCK-like kinase is restricted to muscles in the myonucleus); Mus musculus, Homo sapiens, Rattus norvegicus [Borisov 2008]
- muscle (skeletal muscle); Oryctolagus cuniculus, Rattus norvegicus [Herring 1990, Takio 1985, Takio 1986, Roush 1988]
- muscle (smooth muscle); Gallus gallus [Guerriero 1986]
- muscle (striated, a distinct MLCK isozyme); Gallus gallus [Dudnakova 2006]
- muscle (telokin, the carboxyl terminus of the smooth muscle myosin light chain kinase which is expressed as an independent protein, is expressed in some smooth muscle tissues but not in aortic smooth muscle or in any non-muscle tissues); Oryctolagus cuniculus [Gallagher 1991b]
- myocardium; Homo sapiens [Seguchi 2007]
- myocardium (adult, MLCK occurs in a cross-striated pattern overlapping with the distribution of alpha-actin); Homo sapiens [Dudnakova 2006]
- myocardium (expression analysis, overview); Mus musculus, Homo sapiens, Rattus norvegicus [Borisov 2008]
- myometrium; Sus scrofa [Higashi 1983, Conti 1991]
- myometrium (pregnant sheep myometrium, turkey and chicken gizzard enzyme are immunologically related); Ovis aries [Pato 1991]
- neuron (cultured hippocampal neurons); Rattus norvegicus [Tokuoka 2006]
- neutrophil; Homo sapiens [Chilcoat 2008]
- oocyte; Mus musculus [Deng 2005]
- pancreas; Rattus norvegicus [Conti 1991]
- pancreas (rat pancreatic and turkey gizzard enzyme are immunologically related); Rattus norvegicus [Bissonnette 1989]
- PC-3 cell; Homo sapiens [Leveille 2009]
- placenta (smMLCK expresses in almost every tissue, including plaeta); Rattus norvegicus [Takashima 2009]
- platelet; Homo sapiens [Hathaway 1979, Adelstein 1982, Conti 1991, Stull 1986]
- prostate cancer cell line; Homo sapiens [Leveille 2009]
- pulmonary artery endothelial cell; Bos taurus, Homo sapiens [Khuon 2010, Brown 2010]
- rumen; Bos taurus [Walsh 1982]
- skeletal muscle; Mammalia, eukaryota, Oryctolagus cuniculus, Meleagris gallopavo, Homo sapiens, Rattus norvegicus, Sus scrofa, Bos taurus, Gallus gallus [Kemp 1994, Kemp 1991, Pires 1974, Pires 1977, Nagamoto 1984, Conti 1991, Nunnally 1985, Leachman 1992, Fujita 1999, Gao 1995, Ryder 2007, Shimizu 2006, Nakamura 2008]
- skeletal muscle (back and hindlegs); Oryctolagus cuniculus [Conti 1991]
- skeletal muscle (pectoralis muscle); Gallus gallus [Nunnally 1985]
- skeletal muscle (red and white); Gallus gallus, Meleagris gallopavo, Cavia porcellus, Homo sapiens, Rattus norvegicus, Bos taurus, Canis lupus familiaris [Stull 1986]
- skeletal muscle (skeletal muscle expresses a specific MLCK called skeletal-muscle-type myosin light chain kinase, smooth muscle myosin light chain kinase expresses in almost every tissue including skeletal muscles); Rattus norvegicus [Takashima 2009]
- skin; Rattus norvegicus [Van Lierop 2002]
- small intestine; Rattus norvegicus, Mus musculus [Suzuki 2010, Costantini 2009]
- small intestine (smMLCK expresses in almost every tissue, incnluding small intestine); Rattus norvegicus [Takashima 2009]
- smooth muscle; Mammalia, eukaryota, Rattus norvegicus, Bos taurus, Gallus gallus, Meleagris gallopavo, Homo sapiens, Sus scrofa, Oryctolagus cuniculus, Cavia porcellus, Canis lupus familiaris, Mus musculus [Kemp 1994, Kemp 1991, Gallagher 1991a, Yamazaki 1987, Conti 1991, Leachman 1992, Bailin 1984, Stull 1986, Fujita 1999, Okagaki 1999a, Okagaki 1999b, Edwards 1998, Sobieszek 1997b, Van Lierop 2002, Toeroek 1998, Padre 2000, Gao 2003, Geguchadze 2004, Herring 2006, Shimizu 2006, He 2008, Horman 2008, Leguillette 2009, Hong 2013, Alcala 2016]
- smooth muscle (airway); Rattus norvegicus [Fajmut 2008]
- smooth muscle (arterial); Bos taurus [Yamazaki 1987, Conti 1991]
- smooth muscle (cardiac); Mus musculus [Chan 2008]
- smooth muscle (from bladder); Mus musculus [Mizuno 2008]
- smooth muscle (from gizzard); Gallus gallus [Nakamura 2008]
- smooth muscle (from stomach); Bos taurus [Nakamura 2008]
- smooth muscle (long (220 kDa) and short (130 kDa) MLCK isozymes); Rattus norvegicus [Martinsen 2014]
- smooth muscle (long isozyme L-MLCK and short isozyme S-MLCK); Oryctolagus cuniculus [Yang 2006]
- smooth muscle (smMLCK expresses in almost every tissue, including smooth muscles); Rattus norvegicus [Takashima 2009]
- smooth muscle (specific isozyme); Mus musculus, Homo sapiens [Tinsley 2004]
- smooth muscle (specific smooth muscle isozyme smMLCK encoded by gene MLCK2); Homo sapiens, Danio rerio [Seguchi 2007]
- smooth muscle (the abundance of active MLCK, which is tightly associated with the contractile apparatus, is low relative to that of smooth muscle myosin); Homo sapiens [Hong 2015]
- smooth muscle (uterus, trachea, aorta, ileum, gizzard); Gallus gallus, Oryctolagus cuniculus [Gallagher 1991a]
- smooth muscle cell; Ovis aries [Injeti 2008]
- smooth muscle cell (primary cultured cells); Mus musculus [Chen 2014]
- spleen (smMLCK expresses in almost every tissue, including spleen); Rattus norvegicus [Takashima 2009]
- stomach; Bos taurus, Meleagris gallopavo, Ovis aries, Gallus gallus, Oryctolagus cuniculus [Kobayashi 1992, Pato 1991, Bailin 1984, Xie 2009]
- T-lymphocyte; Homo sapiens, Mus musculus [Afonso 2007, Song 2017]
- telencephalon; Canis lupus familiaris [Obara 2010]
- telson (muscle); Limulus sp. [Sellers 1984]
- thymus (smMLCK expresses in almost every tissue, including thymus); Rattus norvegicus [Takashima 2009]
- thyroid gland; Gallus gallus, Meleagris gallopavo, Cavia porcellus, Homo sapiens, Rattus norvegicus, Bos taurus, Canis lupus familiaris [Stull 1986]
- trachea; Ovis aries [Pato 1991]
- tracheal smooth muscle cell; Mus musculus [Zhang 2010]
- umbilical vein endothelial cell (i.e. HUVEC); Homo sapiens [Zhu 2008]
- uterus; Oryctolagus cuniculus [Gallagher 1991a]
- uterus (not rat); Oryctolagus cuniculus [Gallagher 1991a]
- vascular endothelial cell (the long isoform of MLCK, MLCK-210, is the predominant isoform expressed in vascular endothelial cells); Mus musculus [Reynoso 2007]
- vascular smooth muscle cell; Rattus norvegicus [Han 2008, Martinsen 2014]

References:
[Kemp 1994] Kemp, B.E.; Parker, M.W.; Hu, S.; Tiganis, T.; House, C. Substrate and pseudosubstrate interactions with protein kinases: determinants of specificity (1994), Trends Biochem. Sci., 19, 440-444.
[Kemp 1991] Kemp, B.E.; Pearson, R.B.; House, M. Pseudosubstrate-based peptide inhibitors (1991), Methods Enzymol., 201, 287-304.
[Herring 1990] Herring, B.P.; Stull, J.T.; Gallagher, P.J. Domain characterization of rabbit skeletal muscle myosin light chain kinase (1990), J. Biol. Chem., 265, 1724-1730.
[Takio 1985] Takio, K.; Blumenthal, D.K.; Edelman, A.M.; Walsh, K.A.; Krebs, E.G.; Titani, K. Amino acid sequence of an active fragment of rabbit skeletal muscle myosin light chain kinase (1985), Biochemistry, 24, 6028-6037.
[Takio 1986] Takio, K.; Blumenthal, D.K.; Walsh, K.A.; Titani, K.; Krebs, E.G. Amino acid sequence of rabbit skeletal muscle myosin light chain kinase (1986), Biochemistry, 25, 8049-8057.
[Guerriero 1986] Guerriero, V.Jr.; Russo, M.A.; Olson, N.J.; Putkey, J.A.; Means, A.R. Domain organization of chicken gizzard myosin light chain kinase deduced from a cloned cDNA (1986), Biochemistry, 25, 8372-8381.
[Olson 1990] Olson, N.J.; Pearson, R.B.; Needleman, D.S.; Hurwitz, M.Y.; Kemp, B.E.; Means, A.R. Regulatory and structural motifs of chicken gizzard myosin light chain kinase (1990), Proc. Natl. Acad. Sci. USA, 87, 2284-2288.
[Roush 1988] Roush, C.L.; Kennelly, P.J.; Glaccum, M.B.; Helfman, D.M.; Scott, J.D.; Krebs, E.G. Isolation of the cDNA encoding rat skeletal muscle myosin light chain kinase. Sequence and tissue distribution (1988), J. Biol. Chem., 263, 10510-10516.
[Gallagher 1991a] Gallagher, P.J.; Herring, B.P.; Griffin, S.A.; Stull, J.T. Molecular characterization of a mammalian smooth muscle myosin light chain kinase [published erratum appears in J Biol Chem 1992 May 5;267(13):9450] (1991), J. Biol. Chem., 266, 23936-23944.
[Gallagher 1991b] Gallagher, P.J.; Herring, B.P. The carboxyl terminus of the smooth muscle myosin light chain kinase is expressed as an independent protein, telokin (1991), J. Biol. Chem., 266, 23945-23952.
[Potier 1995] Potier, M.C.; Chelot, E.; Pekarsky, Y.; Gardiner, K.; Rossier, J.; Turnell, W.G. The human myosin light chain kinase (MLCK) from hippocampus: cloning, sequencing, expression, and localization to 3qcen-q21 (1995), Genomics, 29, 562-570.
[Kobayashi 1992] Kobayashi, H.; Inoue, A.; Mikawa, T.; Kuwayama, H.; Hotta, Y.; Masaki, T.; Ebashi, S. Isolation of cDNA for bovine stomach 155 kDa protein exhibiting myosin light chain kinase activity (1992), J. Biochem., 112, 786-791.
[Pires 1974] Pires, E.; Perry, S.V.; Thomas, M.A.W. Myosin light-chain kinase, a new enzyme from striated muscle (1974), FEBS Lett., 41, 292-296.
[Pires 1977] Pires, E.M.V.; Perry, S.V. Purification and properties of myosin light-chain kinase from fast skeletal muscle (1977), Biochem. J., 167, 137-146.
[Nagamoto 1984] Nagamoto, H.; Yagi, K. Properties of myosin light chain kinase prepared from rabbit skeletal muscle by an improved method (1984), J. Biochem., 95, 1119-1130.
[Yang 1981] Yang, H.H.; Boxer, L.A. Purification of myosin light chain kinase from rabbit polymorphonuclear leukocytes (1981), Pediatr. Res., 15, 229-234.
[Hathaway 1979] Hathaway, D.R.; Adelstein, R.S. Human platelet myosin light chain kinase requires the calcium-binding protein calmodulin for activity (1979), Proc. Natl. Acad. Sci. USA, 76, 1653-1657.
[Walsh 1982] Walsh, M.P.; Hinkins, S.; Flink, I.L.; Hartshorne, D.J. Bovine stomach myosin light chain kinase: purification, characterization, and comparison with the turkey gizzard enzyme (1982), Biochemistry, 21, 6890-6896.
[Yamazaki 1987] Yamazaki, K.; Itoh, K.; Sobue, K.; Mori, T.; Shibata, N. Purification of caldesmon and myosin light chain (MLC) kinase from arterial smooth muscle: comparisons with gizzard caldesmon and MLC kinase (1987), J. Biochem., 101, 1-9.
[Pato 1991] Pato, M.D.; Lye, S.J.; Kerc, E. Purification and characterization of pregnant sheep myometrium myosin light chain kinase (1991), Arch. Biochem. Biophys., 287, 24-32.
[Higashi 1983] Higashi, K.; Fukunaga, K.; Matsui, K.; Maeyama, M.; Miyamoto, E. Purification and characterization of myosin light-chain kinase from porcine myometrium and its phosphorylation and modulation by cyclic AMP-dependent protein kinase (1983), Biochim. Biophys. Acta, 747, 232-240.
[Bissonnette 1989] Bissonnette, M.; Kuhn, D.; de Lanerolle, P. Purification and characterization of myosin light-chain kinase from the rat pancreas (1989), Biochem. J., 258, 739-747.
[Jinsart 1992] Jinsart, W.; Ternai, B.; Polya, G.M. Inhibition of myosin light chain kinase, cAMP-dependent protein kinase, protein kinase C and of plant Ca(2+)-dependent protein kinase by anthraquinones (1992), Biol. Chem. Hoppe-Seyler, 373, 903-910.
[Adelstein 1981] Adelstein, R.S.; Klee, C.B. Purification and characterization of smooth muscle myosin light chain kinase (1981), J. Biol. Chem., 256, 7501-7509.
[Adelstein 1982] Adelstein, R.S.; Klee, C.B. Purification of smooth muscle myosin light-chain kinase (1982), Methods Enzymol., 85, 298-308.
[Conti 1991] Conti, M.A.; Adelstein, R.S. Purification and properties of myosin light chain kinases (1991), Methods Enzymol., 196, 34-47.
[Nunnally 1985] Nunnally, M.H.; Rybicki, S.B.; Stull, J.T. Characterization of chicken skeletal muscle myosin light chain kinase. Evidence for muscle-specific isozymes (1985), J. Biol. Chem., 260, 1020-1026.
[Leachman 1992] Leachman, S.A.; Gallagher, P.J.; Herring, B.P.; McPhaul, M.J.; Stull, J.T. Biochemical properties of chimeric skeletal and smooth muscle myosin light chain kinases (1992), J. Biol. Chem., 267, 4930-4938.
[Bailin 1984] Bailin, G. Structure and function of a calmodulin-dependent smooth muscle myosin light chain kinase (1984), Experientia, 40, 1185-1188.
[Sellers 1984] Sellers, J.R.; Harvey, E.V. Purification of myosin light chain kinase from Limulus muscle (1984), Biochemistry, 23, 5821-5826.
[Ikebe 1992] Ikebe, M.; Reardon, S.; Fay, F.S. Primary structure required for the inhibition of smooth muscle myosin light chain kinase (1992), FEBS Lett., 312, 245-248.
[Jinsart 1991a] Jinsart, W.; Ternai, B.; Polya, G.M. Inhibition of wheat embryo calcium-dependent protein kinase and avian myosin light chain kinase by flavonoids and related compounds (1991), Biol. Chem. Hoppe-Seyler, 372, 819-827.
[Nakanishi 1992] Nakanishi, S.; Kakita, S.; Takahashi, I.; Kawahara, K.; Tsukada, E.; Sano, T.; Yamada, K.; Yoshida, M.; Kase, H.; Matsuda, Y.; Hashimoto, Y.; Nonomura, Y. Wortmannin, a microbial product inhibitor of myosin light chain kinase (1992), J. Biol. Chem., 267, 2157-2163.
[Kigoshi 1990] Kigoshi, T.; Uchida, K.; Kaneko, M.; Iwasaki, R.; Nakano, S.; Azukizawa, S.; Morimoto, S. Direct inhibition of smooth muscle myosin light chain kinase by arachidonic acid in a purified system (1990), Biochem. Biophys. Res. Commun., 171, 369-374.
[Stull 1986] Stull, J.T.; Nunnally, M.H.; Michnoff, C.H in Calmoduline-dependent protein kinases (1986), The Enzymes, 3rd. Ed. (Boyer, P. D. , Krebs, E. G. , eds. ), 17, 113-166.
[Fujita 1999] Fujita, K.; Ye, L.H.; Sato, M.; Okagaki, T.; Nagamachi, Y.; Kohama, K. Myosin light chain kinase from skeletal muscle regulates an ATP-dependent interaction between actin and myosin by binding to actin (1999), Mol. Cell. Biochem., 190, 85-90.
[Okagaki 1999a] Okagaki, T.; Ye, L.H.; Samizo, K.; Tanaka, T.; Kohama, K. Inhibitory effect of the catalytic domain of myosin light chain kinase on actin-myosin interaction: insight into the mode of inhibition (1999), J. Biochem., 125, 1055-1060.
[Okagaki 1999b] Okagaki, T.; Hayakawa, K.; Samizo, K.; Kohama, K. Inhibition of the ATP-dependent interaction of actin and myosin by the catalytic domain of the myosin light chain kinase of smooth muscle: possible involvement in smooth muscle relaxation (1999), J. Biochem., 125, 619-626.
[Hayakawa 1999] Hayakawa, K.; Okagaki, T.; Ye, L.H.; Samizo, K.; Higashi-Fujime, S.; Takagi, T.; Kohama, K. Characterization of the myosin light chain kinase from smooth muscle as an actin-binding protein that assembles actin filaments in vitro (1999), Biochim. Biophys. Acta, 1450, 12-24.
[Sobieszek 1997a] Sobieszek, A.; Andruchov, O.Y.; Nieznanski, K. Kinase-related protein (telokin) is phosphorylated by smooth-muscle myosin light-chain kinase and modulates the kinase activity (1997), Biochem. J., 328, 425-430.
[Edwards 1998] Edwards, R.A.; Walsh, M.P.; Sutherland, C.; Vogel, H.J. Activation of calcineurin and smooth muscle myosin light chain kinase by Met-to-Leu mutants of calmodulin (1998), Biochem. J., 331, 149-152.
[Sobieszek 1997b] Sobieszek, A.; Borkowski, J.; Babiychuk, V.S. Purification and characterization of a smooth muscle myosin light chain kinase-phosphatase complex (1997), J. Biol. Chem., 272, 7034-7041.
[Van Lierop 2002] Van Lierop, J.E.; Wilson, D.P.; Davis, J.P.; Tikunova, S.; Sutherland, C.; Walsh, M.P.; Johnson, J.D. Activation of smooth muscle myosin light chain kinase by calmodulin. Role of Lys30 and Gly40 (2002), J. Biol. Chem., 277, 6550-6558.
[Sanders 1999] Sanders, L.C.; Matsumura, F.; Bokoch, G.M.; de Lanerolle, P. Inhibition of myosin light chain kinase by p21-activated kinase (1999), Science, 283, 2083-2085.
[Gao 1995] Gao, Z.H.; Zhi, G.; Herring, B.P.; Moomaw, C.; Deogny, L.; Slaughter, C.A.; Stull, J.T. Photoaffinity labeling of a peptide substrate to myosin light chain kinase (1995), J. Biol. Chem., 270, 10125-10135.
[Toeroek 1998] Toeroek, K.; Cowley, D.J.; Brandmeier, B.D.; Howell, S.; Aitken, A.; Trentham, D.R. Inhibition of calmodulin-activated smooth-muscle myosin light-chain kinase by calmodulin-binding peptides and fluorescent (phosphodiesterase-activating) calmodulin derivatives (1998), Biochemistry, 37, 6188-6198.
[Padre 2000] Padre, R.C.; Stull, J.T. Conformational requirements for Ca2+/calmodulin binding and activation of myosin light chain kinase (2000), FEBS Lett., 472, 148-152.
[Gao 2003] Gao, Y.; Kawano, K.; Yoshiyama, S.; Kawamichi, H.; Wang, X.; Nakamura, A.; Kohama, K. Myosin light chain kinase stimulates smooth muscle myosin ATPase activity by binding to the myosin heads without phosphorylating the myosin light chain (2003), Biochem. Biophys. Res. Commun., 305, 16-21.
[Yanase 2003] Yanase, M.; Ikeda, H.; Ogata, I.; Matsui, A.; Noiri, E.; Tomiya, T.; Arai, M.; Inoue, Y.; Tejima, K.; Nagashima, K.; Nishikawa, T.; Shibata, M.; Ikebe, M.; Rojkind, M.; Fujiwara, K. Functional diversity between Rho-kinase- and MLCK-mediated cytoskeletal actions in a myofibroblast-like hepatic stellate cell line (2003), Biochem. Biophys. Res. Commun., 305, 223-228.
[Grimm 2005] Grimm, M.; Haas, P.; Willipinski-Stapelfeldt, B.; Zimmermann, W.H.; Rau, T.; Pantel, K.; Weyand, M.; Eschenhagen, T. Key role of myosin light chain (MLC) kinase-mediated MLC2a phosphorylation in the alpha 1-adrenergic positive inotropic effect in human atrium (2005), Cardiovasc. Res., 65, 211-220.
[Deng 2005] Deng, M.; Williams, C.J.; Schultz, R.M. Role of MAP kinase and myosin light chain kinase in chromosome-induced development of mouse egg polarity (2005), Dev. Biol., 278, 358-366.
[Dulyaninova 2004] Dulyaninova, N.G.; Bresnick, A.R. The long myosin light chain kinase is differentially phosphorylated during interphase and mitosis (2004), Exp. Cell Res., 299, 303-314.
[Geguchadze 2004] Geguchadze, R.; Zhi, G.; Lau, K.S.; Isotani, E.; Persechini, A.; Kamm, K.E.; Stull, J.T. Quantitative measurements of Ca(2+)/calmodulin binding and activation of myosin light chain kinase in cells (2004), FEBS Lett., 557, 121-124.
[Clayburgh 2004] Clayburgh, D.R.; Rosen, S.; Witkowski, E.D.; Wang, F.; Blair, S.; Dudek, S.; Garcia, J.G.; Alverdy, J.C.; Turner, J.R. A differentiation-dependent splice variant of myosin light chain kinase, MLCK1, regulates epithelial tight junction permeability (2004), J. Biol. Chem., 279, 55506-55513.
[Tinsley 2004] Tinsley, J.H.; Yuan, S.Y.; Wilson, E. Isoform-specific knockout of endothelial myosin light chain kinase: closing the gap on inflammatory lung disease (2004), Trends Pharmacol. Sci., 25, 64-66.
[Zhu 2003] Zhu, H.Q.; Wang, Y.; Hu, R.L.; Ren, B.; Zhou, Q.; Jiang, Z.K.; Gui, S.Y. Distribution and expression of non-muscle myosin light chain kinase in rabbit livers (2003), World J. Gastroenterol., 9, 2715-2719.
[Herring 2006] Herring, B.P.; El-Mounayri, O.; Gallagher, P.J.; Yin, F.; Zhou, J. Regulation of and telokin expression in smooth muscle tissues (2006), Am. J. Physiol., 291, C817-C827.
[Niggli 2006] Niggli, V.; Schmid, M.; Nievergelt, A. Differential roles of Rho-kinase and myosin light chain kinase in regulating shape, adhesion, and migration of HT1080 fibrosarcoma cells (2006), Biochem. Biophys. Res. Commun., 343, 602-608.
[Dudnakova 2006] Dudnakova, T.V.; Stepanova, O.V.; Dergilev, K.V.; Chadin, A.V.; Shekhonin, B.V.; Watterson, D.M.; Shirinsky, V.P. Myosin light chain kinase colocalizes with nonmuscle myosin IIB in myofibril precursors and sarcomeric Z-lines of cardiomyocytes (2006), Cell Motil. Cytoskeleton, 63, 375-383.
[Yang 2006] Yang, C.X.; Chen, H.Q.; Chen, C.; Yu, W.P.; Zhang, W.C.; Peng, Y.J.; He, W.Q.; Wei, D.M.; Gao, X.; Zhu, M.S. Microfilament-binding properties of N-terminal extension of the isoform of smooth muscle long myosin light chain kinase (2006), Cell Res., 16, 367-376.
[Gu 2006] Gu, L.Z.; Hu, W.Y.; Antic, N.; Mehta, R.; Turner, J.R.; de Lanerolle, P. Inhibiting myosin light chain kinase retards the growth of mammary and prostate cancer cells (2006), Eur. J. Cancer, 42, 948-957.
[Zhu 2006] Zhu, H.; Zhang, X.; Zuo, L.; Zhou, Q.; Gui, S.; Wei, W.; Wang, Y. Expression of myosin light chain kinase in kidney of streptozotocin-induced diabetic rats (2006), Int. J. Mol. Sci., 7, 510-518.
[Ryder 2007] Ryder, J.W.; Lau, K.S.; Kamm, K.E.; Stull, J.T. Enhanced skeletal muscle contraction with myosin light chain phosphorylation by a calmodulin-sensing kinase (2007), J. Biol. Chem., 282, 20447-20454.
[Seguchi 2007] Seguchi, O.; Takashima, S.; Yamazaki, S.; Asakura, M.; Asano, Y.; Shintani, Y.; Wakeno, M.; Minamino, T.; Kondo, H.; Furukawa, H.; Nakamaru, K.; Naito, A.; Takahashi, T.; Ohtsuka, T.; Kawakami, K.; Isomura, T.; Kitamura, S.; Tomoike, H.; Mochizuki, N.; Kitakaze, M. A cardiac myosin light chain kinase regulates sarcomere assembly in the vertebrate heart (2007), J. Clin. Invest., 117, 2812-2824.
[Afonso 2007] Afonso, P.V.; Ozden, S.; Prevost, M.C.; Schmitt, C.; Seilhean, D.; Weksler, B.; Couraud, P.O.; Gessain, A.; Romero, I.A.; Ceccaldi, P.E. Human blood-brain barrier disruption by retroviral-infected lymphocytes: role of myosin light chain kinase in endothelial tight-junction disorganization (2007), J. Immunol., 179, 2576-2583.
[Tokuoka 2006] Tokuoka, H.; Goda, Y. Myosin light chain kinase is not a regulator of synaptic vesicle trafficking during repetitive exocytosis in cultured hippocampal neurons (2006), J. Neurosci., 26, 11606-11614.
[Shimizu 2006] Shimizu, S.; Yoshida, T.; Wakamori, M.; Ishii, M.; Okada, T.; Takahashi, M.; Seto, M.; Sakurada, K.; Kiuchi, Y.; Mori, Y. Ca2+-calmodulin-dependent myosin light chain kinase is essential for activation of TRPC5 channels expressed in HEK293 cells (2006), J. Physiol., 570, 219-235.
[Blair 2006] Blair, S.A.; Kane, S.V.; Clayburgh, D.R.; Turner, J.R. Epithelial myosin light chain kinase expression and activity are upregulated in inflammatory bowel disease (2006), Lab. Invest., 86, 191-201.
[Reynoso 2007] Reynoso, R.; Perrin, R.M.; Breslin, J.W.; Daines, D.A.; Watson, K.D.; Watterson, D.M.; Wu, M.H.; Yuan, S. A role for long chain myosin light chain kinase (MLCK-210) in microvascular hyperpermeability during severe burns (2007), Shock, 28, 589-595.
[Mizuno 2008] Mizuno, Y.; Isotani, E.; Huang, J.; Ding, H.; Stull, J.T.; Kamm, K.E. Myosin light chain kinase activation and calcium sensitization in smooth muscle in vivo (2008), Am. J. Physiol. Cell Physiol., 295, C358-C364.
[Injeti 2008] Injeti, E.R.; Sandoval, R.J.; Williams, J.M.; Smolensky, A.V.; Ford, L.E.; Pearce, W.J. Maximal stimulation-induced in situ myosin light chain kinase activity is upregulated in fetal compared to adult ovine carotid arteries (2008), Am. J. Physiol. Heart Circ. Physiol., 295, H2289-H2298.
[Nakamura 2008] Nakamura, A.; Xie, C.; Zhang, Y.; Gao, Y.; Wang, H.H.; Ye, L.H.; Kishi, H.; Okagaki, T.; Yoshiyama, S.; Hayakawa, K.; Ishikawa, R.; Kohama, K. Role of non-kinase activity of myosin light-chain kinase in regulating smooth muscle contraction, a review dedicated to Dr. Setsuro Ebashi (2008), Biochem. Biophys. Res. Commun., 369, 135-143.
[Zhou 2008] Zhou, X.; Liu, Y.; You, J.; Zhang, H.; Zhang, X.; Ye, L. Myosin light-chain kinase contributes to the proliferation and migration of breast cancer cells through cross-talk with activated ERK1/2 (2008), Cancer Lett., 270, 312-327.
[Chan 2008] Chan, J.Y.; Takeda, M.; Briggs, L.E.; Graham, M.L.; Lu, J.T.; Horikoshi, N.; Weinberg, E.O.; Aoki, H.; Sato, N.; Chien, K.R.; Kasahara, H. Identification of cardiac-specific myosin light chain kinase (2008), Circ. Res., 102, 571-580.
[Christie 2008] Christie, J.D.; Ma, S.F.; Aplenc, R.; Li, M.; Lanken, P.N.; Shah, C.V.; Fuchs, B.; Albelda, S.M.; Flores, C.; Garcia, J.G. Variation in the myosin light chain kinase gene is associated with development of acute lung injury after major trauma (2008), Crit. Care Med., 36, 2794-2800.
[He 2008] He, W.Q.; Peng, Y.J.; Zhang, W.C.; Lv, N.; Tang, J.; Chen, C.; Zhang, C.H.; Gao, S.; Chen, H.Q.; Zhi, G.; Feil, R.; Kamm, K.E.; Stull, J.T.; Gao, X.; Zhu, M.S. Myosin light chain kinase is central to smooth muscle contraction and required for gastrointestinal motility in mice (2008), Gastroenterology, 135, 610-620.
[Horman 2008] Horman, S.; Morel, N.; Vertommen, D.; Hussain, N.; Neumann, D.; Beauloye, C.; El Najjar, N.; Forcet, C.; Viollet, B.; Walsh, M.P.; Hue, L.; Rider, M.H. AMP-activated protein kinase phosphorylates and desensitizes smooth muscle myosin light chain kinase (2008), J. Biol. Chem., 283, 18505-18512.
[Borisov 2008] Borisov, A.B.; Raeker, M.O.; Russell, M.W. Developmental expression and differential cellular localization of obscurin and obscurin-associated kinase in cardiac muscle cells (2008), J. Cell. Biochem., 103, 1621-1635.
[Chilcoat 2008] Chilcoat, C.D.; Sharief, Y.; Jones, S.L. Tonic protein kinase A activity maintains inactive beta2 integrins in unstimulated neutrophils by reducing myosin light-chain phosphorylation: role of myosin light-chain kinase and Rho kinase (2008), J. Leukoc. Biol., 83, 964-971.
[Zhu 2008] Zhu, H.Q.; Cheng, X.W.; Xiao, L.L.; Jiang, Z.K.; Zhou, Q.; Gui, S.Y.; Wei, W.; Wang, Y. Melatonin prevents oxidized low-density lipoprotein-induced increase of myosin light chain kinase activation and expression in HUVEC through ERK/MAPK signal transduction (2008), J. Pineal Res., 45, 328-334.
[Fajmut 2008] Fajmut, A.; Brumen, M. MLC-kinase/phosphatase control of Ca2+ signal transduction in airway smooth muscles (2008), J. Theor. Biol., 252, 474-481.
[Feighery 2008] Feighery, L.M.; Cochrane, S.W.; Quinn, T.; Baird, A.W.; OToole, D.; Owens, S.E.; ODonoghue, D.; Mrsny, R.J.; Brayden, D.J. Myosin light chain kinase inhibition: correction of increased intestinal epithelial permeability in vitro (2008), Pharm. Res., 25, 1377-1386.
[Han 2008] Han, Y.J.; Hu, W.Y.; Piano, M.; de Lanerolle, P. Regulation of myosin light chain kinase expression by angiotensin II in hypertension (2008), Am. J. Hypertens., 21, 860-865.
[Leguillette 2009] Leguillette, R.; Laviolette, M.; Bergeron, C.; Zitouni, N.; Kogut, P.; Solway, J.; Kachmar, L.; Hamid, Q.; Lauzon, A.M. Myosin, transgelin, and myosin light chain kinase: expression and function in asthma (2009), Am. J. Respir. Crit. Care Med., 179, 194-204.
[Takashima 2009] Takashima, S. Phosphorylation of myosin regulatory light chain by myosin light chain kinase, and muscle contraction (2009), Circ. J., 73, 208-213.
[Xie 2009] Xie, C.; Zhang, Y.; Wang, H.H.; Matsumoto, A.; Nakamura, A.; Ishikawa, R.; Yoshiyama, S.; Hayakawa, K.; Kohama, K.; Gao, Y. Calcium regulation of non-kinase and kinase activities of recombinant myosin light-chain kinase and its mutants (2009), IUBMB Life, 61, 1092-1098.
[Suzuki 2010] Suzuki, T.; Nishimukai, M.; Takechi, M.; Taguchi, H.; Hamada, S.; Yokota, A.; Ito, S.; Hara, H.; Matsui, H. The nondigestible disaccharide epilactose increases paracellular Ca absorption via Rho-associated kinase- and myosin light chain kinase-dependent mechanisms in rat small intestines (2010), J. Agric. Food Chem., 58, 1927-1932.
[Zhang 2010] Zhang, W.C.; Peng, Y.J.; Zhang, G.S.; He, W.Q.; Qiao, Y.N.; Dong, Y.Y.; Gao, Y.Q.; Chen, C.; Zhang, C.H.; Li, W.; Shen, H.H.; Ning, W.; Kamm, K.E.; Stull, J.T.; Gao, X.; Zhu, M.S. Myosin light chain kinase is necessary for tonic airway smooth muscle contraction (2010), J. Biol. Chem., 285, 5522-5531.
[Khuon 2010] Khuon, S.; Liang, L.; Dettman, R.W.; Sporn, P.H.; Wysolmerski, R.B.; Chew, T.L. Myosin light chain kinase mediates transcellular intravasation of breast cancer cells through the underlying endothelial cells: a three-dimensional FRET study (2010), J. Cell Sci., 123, 431-440.
[Leveille 2009] Leveille, N.; Fournier, A.; Labrie, C. Androgens down-regulate myosin light chain kinase in human prostate cancer cells (2009), J. Steroid Biochem. Mol. Biol., 114, 174-179.
[Costantini 2009] Costantini, T.W.; Loomis, W.H.; Putnam, J.G.; Kroll, L.; Eliceiri, B.P.; Baird, A.; Bansal, V.; Coimbra, R. Pentoxifylline modulates intestinal tight junction signaling after burn injury: effects on myosin light chain kinase (2009), J. Trauma, 66, 17-24.
[Obara 2010] Obara, K.; Mitate, A.; Nozawa, K.; Watanabe, M.; Ito, Y.; Nakayama, K. Interactive role of protein phosphatase 2A and protein kinase Calpha in the stretch-induced triphosphorylation of myosin light chain in canine cerebral artery (2010), J. Vasc. Res., 47, 115-127.
[Brown 2010] Brown, M.; Adyshev, D.; Bindokas, V.; Moitra, J.; Garcia, J.G.; Dudek, S.M. Quantitative distribution and colocalization of non-muscle myosin light chain kinase isoforms and cortactin in human lung endothelium (2010), Microvasc. Res., 80, 75-88.
[Shin 2009] Shin, D.H.; Chun, Y.S.; Lee, K.H.; Shin, H.W.; Park, J.W. Arrest defective-1 controls tumor cell behavior by acetylating myosin light chain kinase (2009), PLoS ONE, 4, e7451.
[Jin 2016] Jin, Y.; Blikslager, A.T. Myosin light chain kinase mediates intestinal barrier dysfunction via occludin endocytosis during anoxia/reoxygenation injury (2016), Am. J. Physiol. Cell Physiol., 311, C996-C1004.
[Hong 2013] Hong, F.; Facemyer, K.C.; Carter, M.S.; Jackson, d.e.l..R.; Haldeman, B.D.; Ruana, N.; Sutherland, C.; Walsh, M.P.; Cremo, C.R.; Baker, J.E. Kinetics of myosin light chain kinase activation of smooth muscle myosin in an in vitro model system (2013), Biochemistry, 52, 8489-8500.
[Alcala 2016] Alcala, D.B.; Haldeman, B.D.; Brizendine, R.K.; Krenc, A.K.; Baker, J.E.; Rock, R.S.; Cremo, C.R. Myosin light chain kinase steady-state kinetics: comparison of smooth muscle myosin II and nonmuscle myosin IIB as substrates (2016), Cell Biochem. Funct., 34, 469-474.
[Martinsen 2014] Martinsen, A.; Dessy, C.; Morel, N. Regulation of calcium channels in smooth muscle: new insights into the role of myosin light chain kinase (2014), Channels, 8, 402-413.
[Chen 2014] Chen, C.; Tao, T.; Wen, C.; He, W.Q.; Qiao, Y.N.; Gao, Y.Q.; Chen, X.; Wang, P.; Chen, C.P.; Zhao, W.; Chen, H.Q.; Ye, A.P.; Peng, Y.J.; Zhu, M.S. Myosin light chain kinase (MLCK) regulates cell migration in a myosin regulatory light chain phosphorylation-independent mechanism (2014), J. Biol. Chem., 289, 28478-28488.
[Lou 2015] Lou, S.S.; Diz-Munoz, A.; Weiner, O.D.; Fletcher, D.A.; Theriot, J.A. Myosin light chain kinase regulates cell polarization independently of membrane tension or Rho kinase (2015), J. Cell Biol., 209, 275-288.
[Hong 2015] Hong, F.; Brizendine, R.K.; Carter, M.S.; Alcala, D.B.; Brown, A.E.; Chattin, A.M.; Haldeman, B.D.; Walsh, M.P.; Facemyer, K.C.; Baker, J.E.; Cremo, C.R. Diffusion of myosin light chain kinase on actin: A mechanism to enhance myosin phosphorylation rates in smooth muscle (2015), J. Gen. Physiol., 146, 267-280.
[Li 2016] Li, L.; Wu, X.; Yue, H.Y.; Zhu, Y.C.; Xu, J. Myosin light chain kinase facilitates endocytosis of synaptic vesicles at hippocampal boutons (2016), J. Neurochem., 138, 60-73.
[Taniguchi 2015] Taniguchi, M.; Okamoto, R.; Ito, M.; Goto, I.; Fujita, S.; Konishi, K.; Mizutani, H.; Dohi, K.; Hartshorne, D.J.; Itoh, T. New isoform of cardiac myosin light chain kinase and the role of cardiac myosin phosphorylation in alpha1-adrenoceptor mediated inotropic response (2015), PLoS ONE, 10, e0141130.
[Watari 2017] Watari, A.; Sakamoto, Y.; Hisaie, K.; Iwamoto, K.; Fueta, M.; Yagi, K.; Kondoh, M. Rebeccamycin attenuates TNF-alpha-induced intestinal epithelial barrier dysfunction by inhibiting myosin light chain kinase production (2017), Cell. Physiol. Biochem., 41, 1924-1934 .
[Burbank 2016] Burbank, M.G.; Burban, A.; Sharanek, A.; Weaver, R.J.; Guguen-Guillouzo, C.; Guillouzo, A. Early alterations of bile canaliculi dynamics and the Rho kinase/myosin light chain kinase pathway are characteristics of drug-induced intrahepatic cholestasis (2016), Drug Metab. Dispos., 44, 1780-1793 .
[Pai 2020] Pai, Y.C.; Weng, L.T.; Wei, S.C.; Wu, L.L.; Shih, D.Q.; Targan, S.R.; Turner, J.R.; Yu, L.C. Gut microbial transcytosis induced by tumor necrosis factor-like 1A-dependent activation of a myosin light chain kinase splice variant contributes to inflammatory bowel disease (2020), J. Crohns Colitis, 2021, 258-272 .
[Kamikubo 2020] Kamikubo, K.; Tsukamoto, O.; Uyama-Saito, Y.; Oya, R.; Tsubota, T.; Fujino, N.; Asano, Y.; Kato, H.; Matsuoka, K.; Takashima, S. Non-radioactive in vitro cardiac myosin light chain kinase assays (2020), J. Vis. Exp., 160, e61168 .
[Wang 2016] Wang, T.; Mathew, B.; Wu, X.; Shimizu, Y.; Rizzo, A.N.; Dudek, S.M.; Weichselbaum, R.R.; Jacobson, J.R.; Hecker, L.; Garcia, J.G. Nonmuscle myosin light chain kinase activity modulates radiation-induced lung injury (2016), Pulm. Circ., 6, 234-239 .
[Song 2017] Song, K.H.; Lee, J.; Jung, H.R.; Park, H.; Doh, J. Turning behaviors of T cells climbing up ramp-like structures are regulated by myosin light chain kinase activity and lamellipodia formation (2017), Sci. Rep., 7, 11533 .